CoA biosynthesis

Organism: Cryptosporidium hominis TU502
Source: Library of Apicomplexan Metabolic Pathways (LAMP)

Coenzyme A (CoA) is an important cofactor (acyl-chain carrier) for many cellular functions including the citrate cycle and fatty acid biosynthesis and metabolism. Vitamin B5, also known as pantothenate is the precursor for CoA biosynthesis. Pantothenate synthesis takes place in plants, fungi and some bacteria, whereas animals salvage pantothenate from diet and CoA biosynthesis from pantothenate is present in most organisms. Plasmodium falciparum utilises pantothenate from host and converts it to CoA, whereas Toxoplasma gondii possesses the four enzymes required for the generation of pantothenate from the branched chain amino acid valine. Cryptosporidium species possess the ability to synthesise CoA from pantothenate, but cannot synthesise pantothenate de novo. Of the enzymes involved in the conversion of pantothenate to CoA, pantetheine-phosphate adenylyltransferase is missing in gene models of all three Cryptosporidium species.

Sources and fates of metabolites:
- substrate Pantothenate, from Host
- product CoA, used in Pyruvate metabolism
- substrate Methylene-THF, from Recycling of folate
- product THF, used in Recycling of folate
- substrate Cysteine, from Host

Enzymes:
- Dephospho-CoA kinase; EC Number: 2.7.1.24; Gene id: Chro.20045
- Pantothenate kinase; EC Number: 2.7.1.33; Gene id: Chro.70552
- Pantothenate kinase; EC Number: 2.7.1.33; Gene id: Chro.80038
- Pantetheine-phosphate adenylyltransferase; EC Number: 2.7.7.3; Gene id: Missing in annotation
- Holo-[acyl-carrier-protein] synthase; EC Number: 2.7.8.7; Gene id: Chro.80544
- Phosphopantothenoylcysteine decarboxylase; EC Number: 4.1.1.36; Gene id: Chro.30116
- Phosphopantothenate-cysteine ligase; EC Number: 6.3.2.5; Gene id: Chro.40256
- Apo-Acyl carrier protein; EC Number: none; Gene id: Missing in annotation
